AMP,sulfite:thioredoxin-disulfide oxidoreductase (adenosine-5'-phosphosulfate-forming)
KEGG reaction R07176

Equation
AMP + Sulfite + Thioredoxin disulfide <=> Adenylyl sulfate + Thioredoxin

Compounds
* AMP (C00020, C10H14N5O7P)
* Sulfite (C00094, H2SO3)
* Adenylyl sulfate (C00224, C10H14N5O10PS)
* Thioredoxin (C00342, C10H14N4O4S2R4)
* Thioredoxin disulfide (C00343, C10H12N4O4S2R4)

Substrate-product pairs
* AMP / Adenylyl sulfate (RC00007)
* Thioredoxin / Thioredoxin disulfide (RC00013)
* Sulfite / Adenylyl sulfate (RC02862)

Enzymes
* adenylyl-sulfate reductase (thioredoxin) (EC 1.8.4.10)

Cross-references
* RHEA: 21979
